Organism: Mus musculus
Assembly: Heterotrimer.

Components:
1. Col4a5 (Collagen alpha-5(IV) chain, UniProt Q63ZW6), 1 copy
2. Col4a4 (Collagen alpha-4(IV) chain, UniProt Q9QZR9), 1 copy
3. Col4a3 (Collagen alpha-3(IV) chain, UniProt Q9QZS0), 1 copy

Evidence: biological system reconstruction evidence based on inference from background scientific knowledge used in manual assertion (ECO:0005547)
References: PMID 1916105, PMID 17876790, PMID 29853175

Complex: Collagen type IV trimer variant 3
Complex Portal accession: CPX-2961
Also called: Type IV collagen variant 3

Basement membranes are formed by a fine network of collagen IV fibres that are laced together and entrap large associated molecules. This assembly process requires lateral interactions between triple helices at two levels. In the short N-terminal triple-helical 7S domain, four triple helical domains from four different molecules assemble head to tail to form the structure known as a spider whose legs are made of a long triple helical region made of several triple helical domains interrupted by short nontriple helical sequences. In the tissue the molecules interact laterally by this region in a staggered fashion. Finally, interactions of nontriple helical COOH-terminal NC1 domains (IPR001442) to form dimers are responsible for tail-to-tail binding of type IV molecules.

Properties: This assembly process requires lateral interactions between triple helices at two levels. In the short N-terminal triple-helical 7S domain, four triple helical domains from four different molecules assemble head to tail to form the structure known as a spider whose legs are made of a long triple helical region made of several triple helical domains interrupted by short nontriple helical sequences. In the tissue the molecules interact laterally by this region in a staggered fashion. Finally, interactions of nontriple helical COOH-terminal NC1 domains (IPR001442) to form dimers are responsible for tail-to-tail binding of type IV molecules.

Gene Ontology: collagen type IV trimer (GO:0005587); collagen fibril organization (GO:0030199); extracellular matrix structural constituent (GO:0005201)